# PAM complex
Organism: Saccharomyces cerevisiae S288C
Source: CYC2008 curated catalogue

Subunits:
MGE1
PAM16
PAM17
PAM18
SSC1
TIM44

Method: Affinity Capture-MS
References: PMID 16107694